Curated chemical-gene interactions, Comparative Toxicogenomics Database
Organism: Rodentia

Effects on cell and tissue processes:
- the compound results in increased negative regulation of nitric oxide biosynthetic process, in Hippocampus, Neurons (PMID 29151189)
- the compound inhibits the reaction [decabromobiphenyl ether results in increased positive regulation of nitric oxide biosynthetic process], in Hippocampus, Neurons (PMID 29151189)

Compound: NG-Nitroarginine Methyl Ester (MeSH D019331)
